Left side:
- dTMP [dTMP(2−)]: CHEBI:63528; formula C10H13N2O8P, charge -2; SMILES Cc1cn([C@H]2C[C@H](O)[C@@H](COP(=O)([O-])[O-])O2)c(=O)[nH]c1=O
- H2O [water]: CHEBI:15377; formula H2O, charge 0; SMILES O
Right side:
- 2-deoxy-D-ribose 5-phosphate [2-deoxy-D-ribofuranose 5-phosphate(2−)]: CHEBI:62877; formula C5H9O7P, charge -2; SMILES O=P([O-])([O-])OC[C@H]1OC(O)C[C@@H]1O
- thymine: CHEBI:17821; formula C5H6N2O2, charge 0; SMILES Cc1c[nH]c(=O)[nH]c1=O
Reaction SMILES (left to right): CC1=CN([C@H]2C[C@H](O)[C@@H](COP(=O)([O-])[O-])O2)C(=O)NC1=O.[H]O[H]>>O=P([O-])([O-])OC[C@H]1OC(O)C[C@@H]1O.CC1=CNC(=O)NC1=O
Status: approved, chemically balanced.

Enzymes curated in Swiss-Prot (4 proteins, 4 organisms):
- Escherichia coli (strain K12): ppnN, Pyrimidine/purine nucleotide 5'-monophosphate nucleosidase (P0ADR8; experimental; PMID:27941785)
- Escherichia coli O157:H7: ppnN, Pyrimidine/purine nucleotide 5'-monophosphate nucleosidase (P0ADS0; by similarity)
- Escherichia coli O6:H1 (strain CFT073 / ATCC 700928 / UPEC): ppnN, Pyrimidine/purine nucleotide 5'-monophosphate nucleosidase (P0ADR9; by similarity)
- Shigella flexneri: ppnN, Pyrimidine/purine nucleotide 5'-monophosphate nucleosidase (P0ADS1; by similarity)

Literature: PMID:27941785

These participants make up RHEA:52712: dTMP + H2O = 2-deoxy-D-ribose 5-phosphate + thymine
Specific form of: a pyrimidine 2'-deoxyribonucleoside 5'-phosphate + H2O = a pyrimidine nucleobase + 2-deoxy-D-ribose 5-phosphate (RHEA:57852)
